Equation: (2E)-geranyl diphosphate + H2O = (2E)-geraniol + diphosphate
Participants:
- (2E)-geranyl diphosphate [geranyl diphosphate(3−)]: CHEBI:58057; formula C10H17O7P2, charge -3; SMILES CC(C)=CCC/C(C)=C/COP(=O)([O-])OP(=O)([O-])[O-]
- H2O [water]: CHEBI:15377; formula H2O, charge 0; SMILES O
- (2E)-geraniol [geraniol]: CHEBI:17447; formula C10H18O, charge 0; SMILES CC(C)=CCC/C(C)=C/CO
- diphosphate [diphosphate(3−)]: CHEBI:33019; formula HO7P2, charge -3; SMILES O=P([O-])([O-])OP(=O)([O-])O
Reaction SMILES (left to right): CC(C)=CCC/C(C)=C/COP(=O)([O-])OP(=O)([O-])[O-].[H]O[H]>>CC(C)=CCC/C(C)=C/CO.O=P([O-])([O-])OP(=O)([O-])O
Status: approved, chemically balanced.

Enzymes curated in Swiss-Prot (14 proteins, 10 organisms):
- Cananga odorata (Ylang-ylang tree) (Uvaria odorata): TPS4 (A0A7G5KLV3; physiological direction left-to-right; experimental; PMID:25956881)
- Cinnamomum tenuipile (Alseodaphne mollis): GerS (Q8GUE4; experimental; PMID:15680985)
- Matsumurasca onukii (Tea green leafhopper) (Empoasca onukii): TPS (A0A7D0AGU9; experimental; PMID:31801241)
- Ocimum basilicum (Sweet basil): GES (Q6USK1; experimental; PMID:14657409)
- Origanum vulgare (Wild marjoram): TPS4 (E2E2N7; physiological direction left-to-right; experimental; PMID:20419468)
- Perilla frutescens (Beefsteak mint) (Perilla ocymoides): Tps-5073G30 (C0KWV6; physiological direction left-to-right; experimental; PMID:20447664); (Q308N0; physiological direction left-to-right; experimental; PMID:17187833)
- Perilla frutescens var. hirtella (Perilla citriodora) (Perilla setoyensis): Tps-5031G8 (C0KWV4; physiological direction left-to-right; experimental; PMID:20447664); Tps-C (Q4JHG3; physiological direction left-to-right; experimental; PMID:17187833)
- Pinus banksiana (Jack pine) (Pinus divaricata): TPS-Aterp (R9QMR5; physiological direction left-to-right; experimental; PMID:23679205)
- Psilocybe cubensis (Psychedelic mushroom) (Stropharia cubensis): cubC (A0A8H7XP09; physiological direction left-to-right; experimental; PMID:40318115); cubE (A0A8H7XQ49; physiological direction left-to-right; experimental; PMID:40318115); cubD (A0A8H8CFI5; physiological direction left-to-right; experimental; PMID:40318115)
- Zea mays (Maize): TPS1 (Q84ZW8; physiological direction left-to-right; experimental; PMID:12481088)

Literature: PMID:20447664, PMID:20419468, PMID:15680985, PMID:38397145, PMID:14657409

Enzyme classification: EC 3.1.7.11, geranyl diphosphate diphosphatase
Cross-references: MetaCyc RXN-8618; KEGG R08396
Rhea entry RHEA:32679.
